Evidence for A Physiological Mitochondrial Angiotensin II System in The Kidney Proximal Tubules: Novel Roles of Mitochondrial Ang II/AT1a/O2− and Ang II/AT2/NO Signaling
The Evidence for A Physiological Mitochondrial Angiotensin II System in The Kidney Proximal Tubules: Novel Roles of Mitochondrial Ang II/AT1a/O2− and Ang II/AT2/NO Signaling. Xiao Chun Li, et al. Hypertension. ;76(1):121-132. PMC7299167, F6

The schematic representation for novel biological and physiological roles of intracellular Ang II system in the mitochondria of the proximal tubules in the regulation of proximal tubule Na+ reabsorption and blood pressure homeostasis. In addition to local onsite formation, extracellular (endocrine and paracrine) Ang II is taken up by the proximal tubule cells via the AT1 (AT1a) receptor-mediated mechanism. Some internalized Ang II/AT1 receptor complexes may bypass the lysosomal degradation pathway and be transported to other intracellular organelles, including the mitochondria and the nucleus, where Ang II activates AT1 and/or AT2 receptors in the mitochondria to alter mitochondrial oxidative and glycolysis stress responses. This may in turn alter the expression or activity of NHE3 on the apical membranes or Na+/K+-ATPase on the basolateral membranes in the proximal tubules. Thus, activation of the mito-Ang II/AT1/O2−signaling will stimulate proximal tubule Na+ reabsorption and elevate blood pressure. Conversely, activation of the mito-Ang II/AT2/NO/cGMP signaling by overexpressing AT2 receptors selectively in the mitochondria will likely inhibit proximal tubule Na+ reabsorption, induce natriuretic response, and lower blood pressure.
